A compound

[Properties]
Formula: C35H60O7P2
Exact mass: 654.3814
Mol weight: 654.79

[Reactions]
all-trans-Octaprenyl diphosphate + Diphosphate <=> this compound + Isopentenyl diphosphate (R05611, EC 2.5.1.-)
all-trans-Hexaprenyl diphosphate + Isopentenyl diphosphate <=> this compound + Diphosphate (R05612, EC 2.5.1.-)
trans,trans-Farnesyl diphosphate + 4 Isopentenyl diphosphate <=> this compound + 4 Diphosphate (R09247, EC 2.5.1.30)
this compound <=> Tetraprenyl-beta-curcumene + Diphosphate (R10009, EC 4.2.3.130)
this compound <=> beta-Heptaprene + Diphosphate (R11855, EC 4.2.3.188)
sn-Glycerol 1-phosphate + this compound <=> Heptaprenylglyceryl phosphate + Diphosphate (R12699, EC 2.5.1.-)

[Pathways]
Terpenoid backbone biosynthesis (map00900)
Biosynthesis of secondary metabolites (map01110)

[Classification]
Lipids > PR  Prenol lipids > PR03 Polyprenols > PR0303 Bactoprenol diphosphates
Phytochemical compounds > Terpenoids > Others > Polyterpenoids

This compound is all-trans-Heptaprenyl diphosphate.
KEGG compound C04216

[Cross-references]
PubChem: 6889
ChEBI: 17613
LIPIDMAPS: LMPR03030006
NIKKAJI: J1.002.608C
